Caption: Working model of phospholipid signaling and SA role in the biosynthesis of the secondary metabolites in C. chinense cell suspensions. In this model, we propose that SA near the plasma membrane may be identified by a receptor and activate a signaling cascade through phospholipases (PLC and PLD). PAL genes expression is, in part, under the control of SA and is mediated by second messengers such as IPn (dashed black arrow). These second messengers may increase Ca2+-dependent signaling (solid black arrow), which results in the regulation of transcription factors or protein kinases (dashed black arrow), and therefore causing an increase in the expression levels of phenylalanine ammonia–lyase (PAL) genes. However, in the presence of U73122 or neomycin (inhibitors of PLC signaling), the levels of DAG and IPn (second messengers) are reduced (solid red arrow), which leads to the alteration of intracellular Ca2+ levels (dashed red arrow) that may affect the accumulation of PAL mRNA. The responses of cells to SA, result in the production of second messengers, such as DAG, IPn or PA, generated from the phospholipid-signaling pathway and are involve in the regulation of PAL activity and in the production of vanillin. represents decrease of PIP2 in the presence of neomycin. represents increase of PIP2 due to the inhibition in the enzymatic activity of the PLC by U73122.
Paper: Phospholipid Signaling Is a Component of the Salicylic Acid Response in Plant Cell Suspension Cultures. Beatriz A. Rodas-Junco, et al. Int J Mol Sci. 2020 Aug;21(15):5285. PMC7432775, F3
Pathway figure: Working model of phospholipid signaling and SA role in the biosynthesis of the secondary metabolites in C
